MNXR187850: tRNA (adenine-N(6)-)-methyltransferase

Reaction: S-adenosyl-L-homocysteine (MNXM1102167) + H(+) (MNXM1) + tRNAs-Containing-N6-Methyladenine (MNXM722288) = S-adenosyl-L-methionine (MNXM1363767) + adenine1408 in 16S rRNA (MNXM14028)
Mass and charge balanced.
Compounds:
- S-adenosyl-L-homocysteine (MNXM1102167; chebi:57856), C14H20N6O5S, charge 0, SMILES NC1=NC=NC2=C1N=CN2[C@@H]1O[C@H](CSCC[C@H]([NH3+])C(=O)[O-])[C@@H](O)[C@H]1O
- H(+) (MNXM1; mnx:PROTON), H, charge 1, SMILES [H+]
- tRNAs-Containing-N6-Methyladenine (MNXM722288; seedM:cpd28598), C11H13N5O10P2*2, charge -2, SMILES [*]OP(=O)([O-])OC[C@H]1O[C@@H](N2C=NC3=C(NC)N=CN=C32)[C@H](O)[C@@H]1OP(=O)([O-])O[*]
- S-adenosyl-L-methionine (MNXM1363767; chebi:59789), C15H23N6O5S, charge 1, SMILES C[S+](CC[C@H]([NH3+])C(=O)[O-])C[C@H]1O[C@@H](N2C=NC3=C2N=CN=C3N)[C@H](O)[C@@H]1O
- adenine1408 in 16S rRNA (MNXM14028; metacycM:16S-rRNA-adenine1408), C10H11N5O10P2*2, charge -2, SMILES [*]OP(=O)([O-])OC[C@H]1O[C@@H](N2C=NC3=C(N)N=CN=C32)[C@H](O)[C@@H]1OP(=O)([O-])O[*]
EC numbers: 2.1.1.55 (tRNA (adenine-N(6)-)-methyltransferase)

The same reaction in each source database:
- ModelSEED rxn48178: S-Adenosyl-L-methionine + 16S-rRNA-adenine1408 = S-Adenosyl-homocysteine + H+ + tRNAs-Containing-N6-Methyladenine
